Complex: Raf1-PP2A holoenzyme complex (Ppp2r1a, Ppp2r2b, Ppp2ca), PDGF stimulated
Species: Mus musculus
Database: CORUM
Description: Studies indicate that PP2A contributes to Raf-1 activation by dephosphorylating S259 (PMID: 11782426)The examination of the PP2A/Raf-1 interaction by immunoblot analysis revealed that, like KSR1, the association of the dimeric core subunits (A and C) was constitutive, whereas binding of the regulatory B subunit was significantly induced by growth factor treatment.
Functions: protein dephosphorylation; MAPK cascade; plasma membrane
Cell line: NIH3T3 cells
Purification: pull down
Reference: PMID 12932319

Subunits (4):
- Ppp2ca (protein phosphatase 2 (formerly 2A), catalytic subunit, alpha isoform): Serine/threonine-protein phosphatase 2A catalytic subunit alpha isoform
- Ppp2r2b (protein phosphatase 2, regulatory subunit B, beta): Serine/threonine-protein phosphatase 2A 55 kDa regulatory subunit B beta isoform
- Raf1 (Raf1 proto-oncogene, serine/threonine kinase): RAF proto-oncogene serine/threonine-protein kinase
- Ppp2r1a (protein phosphatase 2, regulatory subunit A, alpha): Serine/threonine-protein phosphatase 2A 65 kDa regulatory subunit A alpha isoform
